Reaction: H2O + p-Nitrophenylmaltopentaoside <-> p-Nitrophenol + Maltopentaose (SABIO-RK)

Hordeum vulgare: alpha-amylase (EC 3.2.1.1). Source: Barley malt-alpha-amylase. Purification, action pattern, and subsite mapping of isozyme 1 and two members of the isozyme 2 subfamily using p-nitrophenylated maltooligosaccharide substrates (PMID 1390923).
  H2O + p-Nitrophenylmaltopentaoside => p-Nitrophenol + Maltopentaose; tissue germ
  p-Nitrophenylmaltopentaoside + H2O => Maltopentaose + p-Nitrophenol; tissue germ
  values for wildtype AMY1, pH 5.5, 30.0 °C: kcat/Km(p-Nitrophenylmaltopentaoside) 2370 mol^-1 s^-1
  values for wildtype AMY2-1, pH 5.5, 30.0 °C: kcat/Km(p-Nitrophenylmaltopentaoside) 7280 mol^-1 s^-1
  values for wildtype AMY2-2, pH 5.5, 30.0 °C: kcat/Km(p-Nitrophenylmaltopentaoside) 8270 mol^-1 s^-1